MNXR110738: 1-nitro-5-glutathionyl-6-hydroxy-5,6-dihydronaphthalene glutathione-lyase (epoxide-forming)

Reaction: 1-Nitro-5-glutathionyl-6-hydroxy-5,6-dihydronaphthalene (MNXM1104936) = H(+) (MNXM1) + 1-Nitronaphthalene-5,6-oxide (MNXM4239) + glutathione (MNXM490899)
Mass and charge balanced.
Compounds:
- 1-Nitro-5-glutathionyl-6-hydroxy-5,6-dihydronaphthalene (MNXM1104936; chebi:34100), C20H24N4O9S, charge 0, SMILES N[C@@H](CCC(=O)N[C@@H](CSC1C2=C(C=CC1O)C([N+](=O)[O-])=CC=C2)C(=O)NCC(=O)O)C(=O)O
- H(+) (MNXM1; mnx:PROTON), H, charge 1, SMILES [H+]
- 1-Nitronaphthalene-5,6-oxide (MNXM4239; chebi:34105), C10H7NO3, charge 0, SMILES O=[N+]([O-])C1=CC=CC2=C1C=CC1OC21
- glutathione (MNXM490899; chebi:57925), C10H16N3O6S, charge -1, SMILES [NH3+][C@@H](CCC(=O)N[C@@H](CS)C(=O)NCC(=O)[O-])C(=O)[O-]
EC numbers: 2.5.1.18 (glutathione transferase)

The same reaction in each source database:
- KEGG R07026 (1-nitro-5-glutathionyl-6-hydroxy-5,6-dihydronaphthalene glutathione-lyase (epoxide-forming)): 1-Nitronaphthalene-5,6-oxide + Glutathione <=> 1-Nitro-5-glutathionyl-6-hydroxy-5,6-dihydronaphthalene
- ModelSEED rxn04833 (1-nitro-5-glutathionyl-6-hydroxy-5,6-dihydronaphthalene glutathione-lyase (epoxide-forming); 1-Nitronaphthalene-5,6-oxide:glutathione R-transferase; R07026): GSH + 1-Nitronaphthalene-5,6-oxide = 1-Nitro-5-glutathionyl-6-hydroxy-5,6-dihydronaphthalene
- VMH HMR_7080: h + Reduced glutathione + 1-Nitronaphthalene-5,6-Oxide => 1-Nitro-5-Glutathionyl-6-Hydroxy-5,6-Dihydronaphthalene
